RHEA:29147: ubiquinol-8 + nitrate + 2 H(+)(in) = ubiquinone-8 + nitrite + H2O + 2 H(+)(out)

Left side:
- ubiquinol-8: CHEBI:61682; formula C49H76O4, charge 0; SMILES COc1c(O)c(C)c(C/C=C(\C)CC/C=C(\C)CC/C=C(\C)CC/C=C(\C)CC/C=C(\C)CC/C=C(\C)CC/C=C(\C)CCC=C(C)C)c(O)c1OC
- nitrate: CHEBI:17632; formula NO3, charge -1; SMILES O=[N+]([O-])[O-]
- 2 x H(+) [hydron] (inside): CHEBI:15378; formula H, charge 1; SMILES [H+]
Right side:
- ubiquinone-8: CHEBI:61683; formula C49H74O4, charge 0; SMILES COC1=C(OC)C(=O)C(C/C=C(\C)CC/C=C(\C)CC/C=C(\C)CC/C=C(\C)CC/C=C(\C)CC/C=C(\C)CC/C=C(\C)CCC=C(C)C)=C(C)C1=O
- nitrite: CHEBI:16301; formula NO2, charge -1; SMILES O=N[O-]
- H2O [water]: CHEBI:15377; formula H2O, charge 0; SMILES O
- 2 x H(+) [hydron] (outside): CHEBI:15378; formula H, charge 1; SMILES [H+]
Reaction SMILES (left to right): COC1=C(O)C(C)=C(C/C=C(\C)CC/C=C(\C)CC/C=C(\C)CC/C=C(\C)CC/C=C(\C)CC/C=C(\C)CC/C=C(\C)CCC=C(C)C)C(O)=C1OC.O=[N+]([O-])[O-].[H+].[H+]>>COC1=C(OC)C(=O)C(C/C=C(\C)CC/C=C(\C)CC/C=C(\C)CC/C=C(\C)CC/C=C(\C)CC/C=C(\C)CC/C=C(\C)CCC=C(C)C)=C(C)C1=O.O=N[O-].[H]O[H].[H+].[H+]
Status: approved, transport across a membrane, chemically balanced.

Literature: PMID:58794
